Naphthalenes
Danio rerio, Comparative Toxicogenomics Database, MeSH D009281

Naphthalenes results in increased expression of mRNA:
- cyp1a (PMID 18214934)
